# DNA adenine methylase (dam, b3387, UniProt P0AEE8); also called DNA adenine methyltransferase, Deoxyadenosyl-methyltransferase, M.EcoDam

Organism: Escherichia coli K-12 MG1655
EC: 2.1.1.72
Location: Cytoplasmic
General function: Involved in site-specific DNA-methyltransferase (adenine-specific) activity
Specific function: Methylates DNA within the sequence GATC and protects the DNA from cleavage by the restriction endonuclease MboI. Although it shares sequence specificity with a number of type II restriction endonucleases and methylases, it is thought to act in postreplication mismatch repair rather than as a part of a restriction modification system. May also play a role in DNA replication

## Reactions
S-Adenosylmethionine + DNA adenine <=> S-Adenosylhomocysteine + DNA 6-methylaminopurine

## Metabolites
S-Adenosylhomocysteine

## Gene Ontology
Function: binding; catalytic activity; methyltransferase activity; nucleic acid binding; S-adenosylmethionine-dependent methyltransferase activity; site-specific DNA-methyltransferase (adenine-specific) activity; transferase activity; transferase activity, transferring one-carbon groups
Process: cellular macromolecule metabolic process; cellular metabolic process; DNA alkylation; DNA metabolic process; DNA methylation; DNA modification; macromolecule metabolic process; metabolic process; methylation; one-carbon metabolic process

## References
PMID 9278503, PMID 6300769, PMID 8341592, PMID 16738553, PMID 2549371, PMID 7603433